Text mining of the figure suggests these Homo sapiens genes: IHH, SHH, PTCH1, RUNX2, GLI2, GLI1, CREB1, VDR, EGR1, PRKAR1A

Caption: (A) Using a gene set derived from the stringent parameters (FDR adjusted p-value of 0.1) the top down-regulated pathway in imWilms10 is Development_Hedgehog and PTH signalling pathways in bone and cartilage development". Down-regulated genes from this pathway are labelled with a thermometer. The height of the blue colour in the thermometer shows the fold down-regulation in the immortalized cells. (B) shown is the down-regulation of the four genes mapping to this pathway by expression intensity on the biological replicates on the arrays.
Paper: Establishment of a Conditionally Immortalized Wilms Tumor Cell Line with a Homozygous WT1 Deletion within a Heterozygous 11p13 Deletion and UPD Limited to 11p15. Artur Brandt, et al. PLoS One. 2016;11(5):e0155561. PMC4876997, F6
Pathway figure: Establishment of a Conditionally Immortalized Wilms Tumor Cell Line with a Homozygous WT1 Deletion within a Heterozygous 11p13 Deletion and UPD Limited to 11p15
